Targeting RAF kinases for cancer therapy: BRAF mutated melanoma and beyond
Targeting RAF kinases for cancer therapy: BRAF mutated melanoma and beyond. Matthew Holderfield, et al. Nat Rev Cancer. ;14(7):455-467. PMC4250230, Figure 4

Multiple mechanisms of acquired resistance (highlighted in blue) to BRAF-V600E inhibitors lead to reactivation of the MEK-ERK pathway (highlighted in red) in the presence of a RAF inhibitor. The mechanisms of resistance include: activating mutations (*) of NRAS, overexpression (↑) of CRAF, overexpression of BRAF-V600E itself, alternative splicing of BRAF that renders the protein immune to inhibitors (p61), overexpression of COT, mutational activation of MEK1 and MEK2, ligand dependent RAS signaling through PDGFRβ or IGF-1R, or stromal cell secretion of HGF to activate through c-MET signaling.

Text mining of the figure suggests these Homo sapiens genes: HGF, IGF1R, PDGFRB, NRAS
